Beta-ketoadipate pathway in Rhodococcus opacus (Nocardia opaca)

Class: Aromatic compound metabolism

Sub-pathway: 5-oxo-4,5-dihydro-2-furylacetate from catechol
Step 1 of 3: Catechol 1,2-dioxygenase, gene catA, UniProt P95607, EC 1.13.11.1
  catechol + O2 => cis,cis-muconate + 2 H(+) [RHEA:23852] PMID:20040374
  Cofactors: Fe(3+)
  Regulation: Competitively inhibited by 4,5-dichlorocatechol, 3,5-dichlorocatechol and 3,4,5,6-tetrachlorocatechol.
  Function: Catalyzes the iron-dependent oxidation of catechol to cis,cis-muconate (PubMed:20040374). Also active with other aromatic compounds including 3-methylcatechol, 4-methylcatechol, 3-chlorocatechol, 4-chlorocatechol, pyrogallol (benzene-1,2,3-triol), hydroxyquinol (benzene-1,2,4-triol), 2,3-dihydroxybenzoate and protocatechuate (3,4-dihydroxybenzoate) (PubMed:20040374).
Step 3 of 3: Muconolactone Delta-isomerase, gene catC, UniProt P95609, EC 5.3.3.4
  (S)-muconolactone = (4,5-dihydro-5-oxofuran-2-yl)-acetate [RHEA:12348]
